enabled by spint1a Drer
Organism: Danio rerio
Type: Gene Ontology causal activity model

Activities:
1. activity of spint1a [mutant phenotype: PMID 31519199]
   part of: regulation of inflammatory response [PMID 31519199]

Gene products: spint1a